MNXR184383: reaction in the MetaNetX namespace

Reaction: (5Z,8Z,11Z,14Z,17Z)-eicosapentaenoyl-CoA (MNXM1105681) + RH (MNXM730255) = a (5Z,8Z,11Z,14Z,17Z)-eicosapentaenoyl-containing glycerolipid (MNXM146698) + CoA (MNXM727276)
Not balanced or not checked.

The same reaction in each source database:
- ModelSEED rxn42041: CoA + CPD-17282 = RH + eicosapentaenoyl CoA
